Pathway: protein ubiquitination
Organism: Plecturocebus donacophilus (Bolivian gray titi monkey) (Callicebus donacophilus)

Class: Protein modification

Member: Tripartite motif-containing protein 5, gene TRIM5, UniProt Q5D7H8, EC 2.3.2.27
  S-ubiquitinyl-[E2 ubiquitin-conjugating enzyme]-L-cysteine + [acceptor protein]-L-lysine = [E2 ubiquitin-conjugating enzyme]-L-cysteine + N(6)-ubiquitinyl-[acceptor protein]-L-lysine.
  Location: Cytoplasm. Nucleus
  Function: Capsid-specific restriction factor that prevents infection from non-host-adapted retroviruses. Blocks viral replication early in the life cycle, after viral entry but before reverse transcription. In addition to acting as a capsid-specific restriction factor, also acts as a pattern recognition receptor that activates innate immune signaling in response to the retroviral capsid lattice. Binding to the viral capsid triggers its E3 ubiquitin ligase activity, and in concert with the heterodimeric ubiquitin conjugating enzyme complex UBE2V1-UBE2N (also known as UBC13-UEV1A complex) generates 'Lys-63'-linked polyubiquitin chains, which in turn are catalysts in the autophosphorylation of the MAP3K7/TAK1 complex (includes TAK1, TAB2, and TAB3). Activation of the MAP3K7/TAK1 complex by autophosphorylation results in the induction and expression of NF-kappa-B and MAPK-responsive inflammatory genes, thereby leading to an innate immune response in the infected cell. Plays a role in regulating autophagy through activation of autophagy regulator BECN1 by causing its dissociation from its inhibitors BCL2 and TAB2.
